Ankrd11 mouse PMID:25413698
Organism: Mus musculus
Type: Gene Ontology causal activity model

Activities:
1. activity of Ankrd11 [mutant phenotype: PMID 25413698]
   is causally upstream of or within proteasomal protein catabolic process [mutant phenotype: PMID 25413698]
2. activity of Ankrd11 [mutant phenotype: PMID 25413698]
   is causally upstream of or within protein catabolic process [mutant phenotype: PMID 25413698]

Gene products: Ankrd11